A drug

## Properties
* Formula: C18H23N9O4S3. 2HCl
* Exact mass: 597.0569
* Mol weight: 598.55

## Efficacy
* Antibacterial, Cell wall biosynthesis inhibitor

## Targets
* penicillin binding protein

## Pathways of the targets
* Peptidoglycan biosynthesis (ko00550)

## Class
* Antibacterial
* DG01710  beta-Lactam antibiotic
* DG01714  Cephalosporin skeleton group
* DG01488  Cephem
* DG01775  Second-generation cephalosporin

The drug described above: Cefotiam hydrochloride (JP18/USP)
KEGG drug D01819
Also called: Ceradon (TN); Pansporin (TN)

## Classification
* Anatomical Therapeutic Chemical (ATC) classification > J ANTIINFECTIVES FOR SYSTEMIC USE > J01 ANTIBACTERIALS FOR SYSTEMIC USE > J01D OTHER BETA-LACTAM ANTIBACTERIALS > J01DC Second-generation cephalosporins > J01DC07 Cefotiam
* Therapeutic category of drugs in Japan > 6  Agents against pathologic organisms and parasites > 61  Antibiotics > 613  Acting mainly on gram-positive and gram-negative bacteria > 6132  Cephem antibioitics
* Drug groups > Antibacterial > DG01710  beta-Lactam antibiotic > DG01714  Cephalosporin skeleton group > DG01488  Cephem > DG00563  Cefotiam
* Drug groups > Antibacterial > DG01775  Second-generation cephalosporin > DG00563  Cefotiam
* Drug classes > Antibacterial > DG01488  Cephem
* Antimicrobials > Antibacterials > Cell wall biosynthesis inhibitor, beta-lactam > Second-generation cephalosporin
* Drugs listed in the Japanese Pharmacopoeia > Chemicals

## Comment
* Therapeutic category: 6132
* ATC code: J01DC07
* Chemical structure group: DG00563
* Product (DG00563): D01819<JP>

## Cross-references
* CAS: 66309-69-1
* PubChem: 7848881
* LigandBox: D01819
* NIKKAJI: J290.245A
